Using Pharmacogenetics of Direct Oral Anticoagulants to Predict Changes in Their Pharmacokinetics and the Risk of Adverse Drug Reactions
Using Pharmacogenetics of Direct Oral Anticoagulants to Predict Changes in Their Pharmacokinetics and the Risk of Adverse Drug Reactions. Natalia A. Shnayder, et al. Biomedicines. 2021 May;9(5):451. PMC8143539, F3

Postulated metabolic pathway for edoxaban. Carboxylesterase 1 (CES1); cytochrome P450 isoenzyme 3A4/5 (CYP3A4/5); human feces (HF); human plasma (HP); human urine (HU); metabolite (M); 5′-diphospho-glucuronosyltransferase (UGT).

Text mining of the figure suggests these Homo sapiens genes: HP, CYP3A4, CES1
